Curated chemical-gene interactions, Comparative Toxicogenomics Database
Organism: organism not stated

The compound results in decreased activity of protein:
- SCN2A, SCN4A (PMID 21962108)

Compound: mu-conotoxin KIIIA, Conus kinoshitai (MeSH C502265)
